MNXR179599: RXN66-311-(NAD)

Reaction: NADH (MNXM10) + O2 (MNXM735438) + 4alpha-hydroxymethyl-4beta-methylzymosterol (MNXM738830) = 4beta-methylzymosterol-4alpha-carbaldehyde (MNXM739477) + NAD(+) (MNXM8)
Not balanced or not checked.
Compounds:
- NADH (MNXM10; chebi:57945), C21H27N7O14P2, charge -2, SMILES NC(=O)C1=CN([C@@H]2O[C@H](COP(=O)([O-])OP(=O)([O-])OC[C@H]3O[C@@H](N4C=NC5=C4N=CN=C5N)[C@H](O)[C@@H]3O)[C@@H](O)[C@H]2O)C=CC1
- O2 (MNXM735438; chebi:15379), O2, charge 0, SMILES O=O
- 4alpha-hydroxymethyl-4beta-methylzymosterol (MNXM738830; chebi:87289), C29H48O2, charge 0, SMILES CC(C)=CCC[C@@H](C)[C@H]1CC[C@H]2C3=C(CC[C@]12C)[C@@]1(C)CC[C@H](O)[C@@](C)(CO)[C@@H]1CC3
- 4beta-methylzymosterol-4alpha-carbaldehyde (MNXM739477; chebi:87287), C29H46O2, charge 0, SMILES CC(C)=CCC[C@@H](C)[C@H]1CC[C@H]2C3=C(CC[C@]12C)[C@@]1(C)CC[C@H](O)[C@@](C)(C=O)[C@@H]1CC3
- NAD(+) (MNXM8; chebi:57540), C21H26N7O14P2, charge -1, SMILES NC(=O)C1=CC=C[N+]([C@@H]2O[C@H](COP(=O)([O-])OP(=O)([O-])OC[C@H]3O[C@@H](N4C=NC5=C4N=CN=C5N)[C@H](O)[C@@H]3O)[C@@H](O)[C@H]2O)=C1

The same reaction in each source database:
- ModelSEED rxn31036 (RXN66-311-(NAD); reac_1238): NADH + O2 + 4alpha-hydroxymethyl-4beta-methyl-5alpha-cholesta-8,24-dien-3beta-ol = NAD + 4alpha-formyl-4beta-methyl-5alpha-cholesta-8,24-dien-3beta-ol
